Bertram2004_PancreaticBetaCell_modelB (BioModels BIOMD0000000373)

Organism: Homo sapiens
Publication: PMID 15347584
Annotated as: GO:0061469, GO:0044342, GO:0006096

This a model from the article:
Calcium and glycolysis mediate multiple bursting modes in pancreatic islets.
Bertram R, Satin L, Zhang M, Smolen P, Sherman A. Biophys J2004 Nov;87(5):3074-87 15347584,
Abstract:
Pancreatic islets of Langerhans produce bursts of electrical activity when exposed to stimulatory glucose levels. These bursts often have a regular repeating pattern, with a period of 10-60 s. In some cases, however, the bursts are episodic, clustered into bursts of bursts, which we call compound bursting. Consistent with this are recordings of free Ca2+ concentration, oxygen consumption, mitochondrial membrane potential, and intraislet glucose levels that exhibit very slow oscillations, with faster oscillations superimposed. We describe a new mathematical model of the pancreatic beta-cell that can account for these multimodal patterns. The model includes the feedback of cytosolic Ca2+ onto ion channels that can account for bursting, and a metabolic subsystem that is capable of producing slow oscillations driven by oscillations in glycolysis. This slow rhythm is responsible for the slow mode of compound bursting in the model. We also show that it is possible for glycolytic oscillations alone to drive a very slow form of bursting, which we call "glycolytic bursting." Finally, the model predicts that there is bistability between stationary and oscillatory glycolysis for a range of parameter values. We provide experimental support for this model prediction. Overall, the model can account for a diversity of islet behaviors described in the literature over the past 20 years.
This model was taken from the CellML repository and automatically converted to SBML.
The original model was:
Bertram R, Satin L, Zhang M, Smolen P, Sherman A. (2004) - version=1.0
The original CellML model was created by:
Catherine Lloyd
The University of Auckland

Compartments: COMpartment (size 1)

Species
- V: initial -60
- n: initial 0.025; GO:0005251
- c: initial 0.25; CHEBI:29108
- cer: initial 185; CHEBI:29108
- g6p: initial 200; CHEBI:14314
- fbp: initial 40; CHEBI:16905
- adp: initial 780; CHEBI:16761

Rules and equations
- IK = gK * n * (V - VK)
- IKCa = gKCa / (1 + (kd / c)^2) * (V - VK)
- minf = 1 / (1 + exp((-(20 + V / 1)) / 12))
- ICa = gCa * minf * (V - VCa)
- ninf = 1 / (1 + exp((-(16 + V / 1)) / 5))
- Jmem = -(alpha * ICa + kpmca * c)
- Jserca = Kserca * c
- Jleak = pleak * (cer - c)
- Jer = epser * (Jleak - Jserca) / lambdaer
- rgpdh = 0.2 * abs(fbp * 1 / 1^2)^(1 / 2)
- f6p = 0.3 * g6p
- topa2 = topa1
- weight3 = f6p^2 / (k3 * 1)
- topa3 = topa2 + weight3
- weight5 = fbp / k2
- weight7 = fbp * f6p^2 / (k2 * k3 * ffbp * 1)
- mgadp = 0.165 * adp
- adp3m = 0.135 * adp
- topo = 0.08 * (1 + 2 * mgadp / (kdd * 1)) + 0.89 * (mgadp / (kdd * 1))^2
- y = vg * rgpdh / (kg + rgpdh)
- fback = r + y
- rad = abs((adp - atot)^2 - 4 * adp^2)^(1 / 2) / 1
- atp = 0.5 * (atot - adp + rad * 1)
- weight2 = atp^2 / (k4 * 1)
- bottom2 = bottom1 + weight2
- bottom3 = bottom2 + weight3
- weight4 = (f6p * atp)^2 / (fatp * k3 * k4 * 1^2)
- topa4 = topa3 + weight4
- bottom4 = bottom3 + weight4
- topa5 = topa4
- bottom5 = bottom4 + weight5
- weight6 = fbp * atp^2 / (k2 * k4 * fbt * 1)
- topa6 = topa5
- bottom6 = bottom5 + weight6
- topa7 = topa6 + weight7
- bottom7 = bottom6 + weight7
- weight8 = fbp * f6p^2 * atp^2 / (k2 * k3 * k4 * ffbp * fbt * fatp * 1^2)
- topa8 = topa7 + weight8
- topa9 = topa8
- bottom8 = bottom7 + weight8
- topa10 = topa9
- atp4m = 0.05 * atp
- bottomo = (1 + mgadp / (kdd * 1))^2 * (1 + adp3m / (ktd * 1) + atp4m / (ktt * 1))
- katpo = topo / bottomo
- IKATP = gkatpbar * katpo * (V - VK)
- amp = adp * adp / atp
- weight9 = amp / k1
- bottom9 = bottom8 + weight9
- weight10 = amp * atp^2 / (k1 * k4 * fmt * 1)
- bottom10 = bottom9 + weight10
- weight11 = amp * f6p^2 / (k1 * k3 * famp * 1)
- topa11 = topa10 + weight11
- bottom11 = bottom10 + weight11
- weight12 = amp * f6p^2 * atp^2 / (k1 * k3 * k4 * famp * fmt * fatp * 1^2)
- topa12 = topa11 + weight12
- bottom12 = bottom11 + weight12
- weight13 = amp * fbp / (k1 * k2)
- topa13 = topa12
- bottom13 = bottom12 + weight13
- weight14 = amp * fbp * atp^2 / (k1 * k2 * k4 * fbt * fmt * 1)
- topa14 = topa13
- bottom14 = bottom13 + weight14
- weight15 = amp * fbp * f6p^2 / (k1 * k2 * k3 * ffbp * famp * 1)
- topa15 = topa14
- bottom15 = bottom14 + weight15
- weight16 = amp * fbp * f6p^2 * atp^2 / (k1 * k2 * k3 * k4 * ffbp * famp * fbt * fmt * fatp * 1^2)
- topa16 = topa15 + weight16
- bottom16 = bottom15 + weight16
- topb = weight15
- pfk = 1 * (pfkbas * cat * topa16 + cat * topb) / bottom16
- ratio = atp / adp
- d(V)/dt = (-(IK + ICa + IKCa + IKATP)) / Cm
- d(n)/dt = (ninf - n) / taun
- d(c)/dt = fcyt * (Jmem + Jer)
- d(cer)/dt = (-fer) * sigmaV * Jer
- d(g6p)/dt = lambda * (Rgk - pfk)
- d(fbp)/dt = lambda * (pfk / 1 - 0.5 * rgpdh)
- d(adp)/dt = (atp - adp * exp(fback * (1 - c / r1))) / (taua * 1)

Parameters
Cm = 5300; gK = 2700; gKCa = 600; kd = 0.5; gCa = 1000; VCa = 25; taun = 20; fcyt = 0.01; fer = 0.01; sigmaV = 31; pleak = 0.0002; Kserca = 0.4
lambdaer = 1; epser = 1; alpha = 4.5e-06; kpmca = 0.2; Rgk = 0.2; atot = 3000; pfkbas = 0.06; lambda = 0.005; bottom1 = 1; topa1 = 0; k1 = 30; k2 = 1
k3 = 50000; k4 = 1000; cat = 2; famp = 0.02; fatp = 20; ffbp = 0.2; fbt = 20; fmt = 20; VK = -75; gkatpbar = 25000; kdd = 17; ktd = 26
ktt = 1; taua = 300000; r1 = 0.35; r = 1; vg = 2.2; kg = 10